splitomicin
Mus musculus, Comparative Toxicogenomics Database, MeSH C444426

Interactions in context:
- splitomicin promotes the reaction [Antimycin A results in increased cleavage of CASP3 protein] (PMID 24040102)
- splitomicin promotes the reaction [Resveratrol results in decreased expression of FABP4 mRNA] (PMID 23525482)
- splitomicin promotes the reaction [Resveratrol results in decreased expression of FABP4 protein] (PMID 23525482)
- KLKB1 gene mutant form results in increased susceptibility to splitomicin (PMID 25339356)
- splitomicin inhibits the reaction [KLKB1 gene mutant form results in decreased susceptibility to Rose Bengal] (PMID 25339356)
- splitomicin promotes the reaction [Resveratrol results in decreased expression of PPARG mRNA] (PMID 23525482)
- splitomicin promotes the reaction [Resveratrol results in decreased expression of PPARG protein] (PMID 23525482)

Effects on cell and tissue processes:
- SIRT1 mutant form inhibits the reaction [splitomicin promotes the reaction [Antimycin A results in increased apoptotic process]], in Myoblasts, Cell Line (PMID 24040102)
- splitomicin promotes the reaction [Antimycin A results in increased apoptotic process], in Myoblasts, Cell Line (PMID 24040102)
- TRP53 mutant form inhibits the reaction [splitomicin promotes the reaction [Antimycin A results in increased apoptotic process]], in Myoblasts, Cell Line (PMID 24040102)
- splitomicin promotes the reaction [Antimycin A results in increased reactive oxygen species metabolic process], in Myoblasts, Cell Line (PMID 24040102)
- splitomicin promotes the reaction [Hydrogen Peroxide results in increased reactive oxygen species metabolic process], in Myoblasts, Cell Line (PMID 24040102)
